Enzyme: cysteine-S-conjugate beta-lyase
EC 4.4.1.13
Class: Lyases > Carbon-sulfur lyases > Carbon-sulfur lyases (only sub-subclass identified to date)
Systematic name: L-cysteine-S-conjugate thiol-lyase (deaminating; 2-aminoprop-2-enoate-forming)
Also called: cysteine conjugate beta-lyase; glutamine transaminase K/cysteine conjugate beta-lyase; L-cysteine-S-conjugate thiol-lyase (deaminating); cystathionine beta-lyase; beta-cystathionase; cystine lyase; cystathionine L-homocysteine-lyase (deaminating); L-cystathionine L-homocysteine-lyase (deaminating); CBL; S-alkylcysteine lyase; S-alkylcysteinase; alkylcysteine lyase; S-alkyl-L-cysteine lyase; S-alkyl-L-cysteinase; alkyl cysteine lyase; S-alkyl-L-cysteine alkylthiol-lyase (deaminating)

## Reaction
  an L-cysteine-S-conjugate + H2O = a thiol + NH3 + pyruvate (overall reaction)
  (1a) an L-cysteine-S-conjugate = a thiol + 2-aminoprop-2-enoate
  (1b) 2-aminoprop-2-enoate = 2-iminopropanoate (spontaneous)
  (1c) 2-iminopropanoate + H2O = pyruvate + NH3 (spontaneous)

## Reactions in KEGG
  L-Cysteine + H2O <=> Hydrogen sulfide + Pyruvate + Ammonia (R00782)
  L-Cystine + H2O <=> Pyruvate + Ammonia + Thiocysteine (R02408)
  Se-Methyl-L-selenocysteine + H2O <=> Pyruvate + Ammonia + Methaneselenol (R09366)
  L-Selenocystathionine + H2O <=> Selenohomocysteine + Ammonia + Pyruvate (R04941)
  L-Cystathionine + H2O <=> L-Homocysteine + Ammonia + Pyruvate (R01286)
  S-Alkyl-L-cysteine + H2O <=> Alkyl thiol + Ammonia + Pyruvate (R02953)
  L-Cysteine-S-conjugate + H2O <=> Aryl thiol + Ammonia + Pyruvate (R03528)
  L-Cysteine-S-conjugate + H2O <=> Thiol + Ammonia + Pyruvate (R12188)

## Substrates
  L-cysteine-S-conjugate; H2O; 2-aminoprop-2-enoate; 2-iminopropanoate

## Products
  thiol; NH3; pyruvate; 2-aminoprop-2-enoate; 2-iminopropanoate

## Pathways
  Cysteine and methionine metabolism (map00270)
  Selenocompound metabolism (map00450)
  Metabolic pathways (map01100)
  Biosynthesis of secondary metabolites (map01110)

## Comment
  A pyridoxal-phosphate protein. The enzyme is promiscuous regarding the moiety conjugated to L-cysteine, and can accept both aliphatic and aromatic substitutions. The enzyme cleaves a carbon-sulfur bond, releasing a thiol and an unstable enamine product that tautomerizes to an imine form, which undergoes a hydrolytic deamination to form pyruvate and ammonia. While bacteria and plants have dedicated enzymes, all of the animal enzymes discovered thus far are bifunctional, most of which also act as aminotransferases.

## Orthologs
  cysteine-S-conjugate beta-lyase (patB, malY, K14155): E. coli malY
  cysteine-S-conjugate beta-lyase (metC, K01760): budding yeast IRC7, STR3; Arabidopsis CBL; E. coli metC
  kynurenine---oxoglutarate transaminase / cysteine-S-conjugate beta-lyase / glutamine---phenylpyruvate transaminase (CCBL, K00816): human KYAT3, KYAT1

## History
  EC 4.4.1.13 created 1981, modified 2018 (EC 4.4.1.6 created 1965, deleted 1972, reinstated 1976, incorporated 2018) (EC 4.4.1.8 created 1972, incorporated 2018)

## References
  FLAVIN M and SLAUGHTER C. CYSTATHIONINE CLEAVAGE ENZYMES OF NEUROSPORA. J Biol Chem 239:2212-9 (1964) PMID:14209950
  Tateishi M et al. Cysteine conjugate beta-lyase in rat liver. A novel enzyme catalyzing formation of thiol-containing metabolites of drugs. J Biol Chem 253:8854-9 (1978) PMID:721818
  Stevens JL. Isolation and characterization of a rat liver enzyme with both cysteine conjugate beta-lyase and kynureninase activity. J Biol Chem 260:7945-50 (1985) PMID:4008484
  Stevens JL et al. A purified cysteine conjugate beta-lyase from rat kidney cytosol. Requirement for an alpha-keto acid or an amino acid oxidase for activity and identity with soluble glutamine transaminase K. J Biol Chem 261:15529-37 (1986) PMID:3782077
  Gaskin PJ et al. The C-S lysis of L-cysteine conjugates by aspartate and alanine aminotransferase  enzymes. Hum Exp Toxicol 14:422-7 (1995) PMID:7612304
  Cooper AJ et al. Mitochondrial aspartate aminotransferase catalyses cysteine S-conjugate beta-lyase reactions. Biochem J 368:253-61 (2002) PMID:12137566
  Cooper AJ et al. Human mitochondrial and cytosolic branched-chain aminotransferases are cysteine S-conjugate beta-lyases, but turnover leads to inactivation. Biochem Pharmacol 65:181-92 (2003) PMID:12504794
  Natsch A et al. Identification of odoriferous sulfanylalkanols in human axilla secretions and their formation through cleavage of cysteine precursors by a C-S lyase isolated from axilla bacteria. Chem Biodivers 1:1058-72 (2004) PMID:17191898
  Cooper AJ and Pinto JT. Cysteine S-conjugate beta-lyases. Amino Acids 30:1-15 (2006) PMID:16463021
